Pathway: coenzyme A biosynthesis
Organism: Shewanella baltica (strain OS185)

Class: Cofactor biosynthesis

Sub-pathway: CoA from (R)-pantothenate
Step 1 of 5: Pantothenate kinase, gene coaA (Shew185_0181), UniProt A6WHR3, EC 2.7.1.33
  (R)-pantothenate + ATP = (R)-4'-phosphopantothenate + ADP + H(+) [RHEA:16373]
  Location: Cytoplasm
  Evidence for the pathway: by sequence model
Step 4 of 5: Phosphopantetheine adenylyltransferase, gene coaD (Shew185_4331), UniProt A6WUF6, EC 2.7.7.3
  (R)-4'-phosphopantetheine + ATP + H(+) = 3'-dephospho-CoA + diphosphate [RHEA:19801]
  Cofactors: Mg(2+)
  Location: Cytoplasm
  Evidence for the pathway: by sequence model
